iAT_PLT_636: Lysine Metabolism
Organism: Homo sapiens
6 reactions and 7 genes.

1. Saccharopine dehydrogenase (NADP, L-lysine forming), mitochondrial, EC 1.5.1.8
   2-Oxoglutarate + H+ + L-Lysine + Nicotinamide adenine dinucleotide phosphate - reduced → H2O + Nicotinamide adenine dinucleotide phosphate + L Saccharopine  (mitochondria)
   Genes: AASS

2. Saccharopine dehydrogenase (NAD, L-glutamate forming), mitochondrial, EC 1.5.1.9, 1.5.1.10
   H2O + Nicotinamide adenine dinucleotide phosphate + L Saccharopine → L 2 Aminoadipate 6 semialdehyde + L-Glutamate + H+ + Nicotinamide adenine dinucleotide phosphate - reduced  (mitochondria)
   Genes: AASS

3. L-aminoadipate-semialdehyde dehydrogenase (NADH), mitochondrial, EC 1.2.1.31
   L 2 Aminoadipate 6 semialdehyde + H2O + Nicotinamide adenine dinucleotide → L 2 Aminoadipate + 2 H+ + Nicotinamide adenine dinucleotide - reduced  (mitochondria)

4. L-2-aminoadipate shuttle (cytosol/mitochondria)
   L 2 Aminoadipate [cytosol] + 2-Oxoglutarate [mitochondria] ⇌ L 2 Aminoadipate [mitochondria] + 2-Oxoglutarate [cytosol]
   Genes: SLC25A21

5. 2 aminoadipate transaminase, EC 2.6.1.39
   L 2 Aminoadipate + 2-Oxoglutarate → 2 Oxoadipate + L-Glutamate  (cytosol)
   Genes: AADAT

6. 2-Oxoadipate:lipoamde 2-oxidoreductase(decarboxylating and acceptor-succinylating) (mitochondria), EC 1.2.1.52, 2.3.1.61, 1.8.1.4, 1.2.4.2
   2 Oxoadipate + Coenzyme A + Nicotinamide adenine dinucleotide → CO2 + Glutaryl-CoA mitochondria + Nicotinamide adenine dinucleotide - reduced  (mitochondria)
   Genes: (DLD and PDHX) and DLST and OGDH